Candidate Homo sapiens genes, from OCR of the figure and alias matching: CGAS, HMGB1, TLR4, CD80, CTLA4

Caption: Pre-treated tumor with exhausted CD8+ T cells and tumor proliferating without immune inhibition. Radiation of tumors leads to double-stranded DNA breaks and downstream cGAS-STING signaling, which in turn increases Type 1 IFN release. Immunogenic cell death releases DAMPs such as HMGB1, HSP, GP96, and calreticulin. HMGB1 activates Dendritic Cells through TLR4-dependent pathway. Anti-CTLA-4 agents act on naïve and regulatory T cells while anti-PD-1 agents predominantly work on exhausted T cells.
Paper: The Abscopal Effect: A Review of Pre-Clinical and Clinical Advances. James R. Janopaul-Naylor, et al. Int J Mol Sci. 2021 Oct;22(20):11061. PMC8537037, F2
Pathway figure: Abscopal Effect: A Review of Pre-Clinical and Clinical Advances
